MNXR100895: Exchange reaction for isovaleryl carnitine

Reaction: O-3-methylbutanoyl-(R)-carnitine (MNXM1101229) [side 1] = O-3-methylbutanoyl-(R)-carnitine (MNXM1101229) [side 2]
Mass and charge balanced. Transport between compartments.
Compounds:
- O-3-methylbutanoyl-(R)-carnitine (MNXM1101229; chebi:70819), C12H23NO4, charge 0, SMILES CC(C)CC(=O)O[C@H](CC(=O)[O-])C[N+](C)(C)C

The same reaction in each source database:
- BiGG EX_ivcrn_e (Exchange reaction for isovaleryl carnitine): Isovaleryl carnitine [model boundary] = Isovaleryl carnitine [extracellular]
- BiGG IVCRNe (Transport of isovaleryl carnitine into the extra cellular space): Isovaleryl carnitine [extracellular] = Isovaleryl carnitine [cytosol]
- Rhea 74339: O-3-methylbutanoyl-(R)-carnitine(in) = O-3-methylbutanoyl-(R)-carnitine(out)
- VMH IVCRNe: isovaleryl carnitine [cytosol] => isovaleryl carnitine [extracellular]
- VMH IVCRNtr: isovaleryl carnitine [extracellular] => isovaleryl carnitine [cytosol]
